# Photosystem II

Organism: Solanum lycopersicum

## Subunits
Photosystem II 22 kDa protein, chloroplastic (PSBS, UniProt P54773). Seems to be involved in non-photochemical quenching, a process maintains the balance between dissipation and utilization of light energy to minimize generation of oxidizing molecules, thereby protecting the plant against photo-oxidative damage.
Photosystem II protein D1 (psbA, UniProt Q2MIC0), EC 1.10.3.9. Photosystem II (PSII) is a light-driven water: plastoquinone oxidoreductase that uses light energy to abstract electrons from H(2)O, generating O(2) and a proton gradient subsequently used for ATP formation. It consists of a core antenna complex that captures photons, and an electron transfer chain that converts photonic excitation into a charge separation. The D1/D2 (PsbA/PsbA) reaction center heterodimer binds P680, the primary electron donor of PSII as well as several subsequent electron acceptors.
Photosystem II D2 protein (psbD, UniProt Q2MIA5), EC 1.10.3.9. Photosystem II (PSII) is a light-driven water: plastoquinone oxidoreductase that uses light energy to abstract electrons from H(2)O, generating O(2) and a proton gradient subsequently used for ATP formation. It consists of a core antenna complex that captures photons, and an electron transfer chain that converts photonic excitation into a charge separation. The D1/D2 (PsbA/PsbA) reaction center heterodimer binds P680, the primary electron donor of PSII as well as several subsequent electron acceptors. D2 is needed for assembly of a stable PSII complex.
Photosystem II CP43 reaction center protein (psbC, UniProt Q2MIA4). One of the components of the core complex of photosystem II (PSII). It binds chlorophyll and helps catalyze the primary light-induced photochemical processes of PSII. PSII is a light-driven water:plastoquinone oxidoreductase, using light energy to abstract electrons from H(2)O, generating O(2) and a proton gradient subsequently used for ATP formation.
Photosystem II CP47 reaction center protein (psbB, UniProt Q2MI75). One of the components of the core complex of photosystem II (PSII). It binds chlorophyll and helps catalyze the primary light-induced photochemical processes of PSII. PSII is a light-driven water:plastoquinone oxidoreductase, using light energy to abstract electrons from H(2)O, generating O(2) and a proton gradient subsequently used for ATP formation.
Cytochrome b559 subunit alpha (psbE, UniProt Q2MI83). This b-type cytochrome is tightly associated with the reaction center of photosystem II (PSII). PSII is a light-driven water:plastoquinone oxidoreductase that uses light energy to abstract electrons from H(2)O, generating O(2) and a proton gradient subsequently used for ATP formation. It consists of a core antenna complex that captures photons, and an electron transfer chain that converts photonic excitation into a charge separation.
Cytochrome b559 subunit beta (psbF, UniProt Q3SC83). This b-type cytochrome is tightly associated with the reaction center of photosystem II (PSII). PSII is a light-driven water:plastoquinone oxidoreductase that uses light energy to abstract electrons from H(2)O, generating O(2) and a proton gradient subsequently used for ATP formation. It consists of a core antenna complex that captures photons, and an electron transfer chain that converts photonic excitation into a charge separation.
Photosystem II reaction center protein L (psbL, UniProt Q2A7F4). Required for PSII activity.
Photosystem II reaction center protein J (psbJ, UniProt Q2MI86). One of the components of the core complex of photosystem II (PSII). PSII is a light-driven water:plastoquinone oxidoreductase that uses light energy to abstract electrons from H(2)O, generating O(2) and a proton gradient subsequently used for ATP formation. It consists of a core antenna complex that captures photons, and an electron transfer chain that converts photonic excitation into a charge separation.
Photosystem II reaction center protein K (psbK, UniProt Q2MIB7). One of the components of the core complex of photosystem II (PSII). PSII is a light-driven water:plastoquinone oxidoreductase that uses light energy to abstract electrons from H(2)O, generating O(2) and a proton gradient subsequently used for ATP formation. It consists of a core antenna complex that captures photons, and an electron transfer chain that converts photonic excitation into a charge separation.
Photosystem II reaction center protein M (psbM, UniProt Q2MIA6)
Photosystem II reaction center protein H (psbH, UniProt Q2MI72). One of the components of the core complex of photosystem II (PSII), required for its stability and/or assembly. PSII is a light-driven water:plastoquinone oxidoreductase that uses light energy to abstract electrons from H(2)O, generating O(2) and a proton gradient subsequently used for ATP formation. It consists of a core antenna complex that captures photons, and an electron transfer chain that converts photonic excitation into a charge separation.
Photosystem II reaction center protein I (psbI, UniProt Q2MIB6). One of the components of the core complex of photosystem II (PSII), required for its stability and/or assembly. PSII is a light-driven water:plastoquinone oxidoreductase that uses light energy to abstract electrons from H(2)O, generating O(2) and a proton gradient subsequently used for ATP formation. It consists of a core antenna complex that captures photons, and an electron transfer chain that converts photonic excitation into a charge separation.
psbP-like protein 1, chloroplastic (Solyc03g114930.2, UniProt K4BKZ5)
psbQ-like protein 1, chloroplastic (Solyc05g007780.2, UniProt K4BWV3)
Photosystem II 10 kDa polypeptide, chloroplastic (Solyc12g017250.1, UniProt K4DD59)
Photosystem II reaction center protein T (psbT, UniProt Q2MI74). Seems to play a role in the dimerization of PSII.
Photosystem II reaction center protein Z (psbZ, UniProt Q2MIA3). Controls the interaction of photosystem II (PSII) cores with the light-harvesting antenna.
Photosystem II reaction center Psb28 protein (Solyc09g064500.2, UniProt K4CU78)

## Reactions catalysed
2 Water => 4 Hydrogen Ion + Oxygen
2 Water => Oxygen + 4 Hydrogen Ion + 4 Electron